Nup153 (MGI:MGI:2385621)
GO-CAM causal activity model. Organism: Mus musculus.

Annotated activities:
- Nup153 has protein binding [physical interaction: PMID 10891500]